# WWP2 (WW domain containing E3 ubiquitin protein ligase 2)

Organism: Homo sapiens
Source: UbiBrowser, known E3 ligase substrates

E3 family: HECT

Substrates (17):
- ABI3 (ABI family member 3): PMID 15998807
- DDX3X (DEAD-box helicase 3 X-linked): WWP2 suppresses HG/PA-induced endothelial injury by catalyzing K63-linked polyubiquitination of DDX3X and targeting it for proteasomal degradation.; PMID 37149668
- DMT1: PMID 18776082
- EGR2 (early growth response 2): AIP2 interacts with and promotes ubiquitin-mediated degradation of EGR2, a zinc finger transcription factor that has been found to regulate Fas ligand (FasL) expression during activation-induced T-cell death; PMID 19651900
- NOTCH3 (notch receptor 3): Wild-type WWP2 but not ligase-deficient mutant WWP2 increases mono-ubiquitination of the membrane-tethered Notch3 fragment, therefore attenuating Notch3 pathway activity in cancer cells and leading to cell cycle arrest; PMID 25356737
- PAIP1 (poly(A) binding protein interacting protein 1): Here, we show that the E6AP carboxyl terminus (HECT)-type ubiquitin ligase WW domain-containing protein 2 (WWP2), a homolog of the HECT-type ubiquitin ligase WWP1, interacts with and targets Paip1 for ubiquitination and proteasomal degradation; PMID 25266661
- POLR2A (RNA polymerase II subunit A): PMID 22199232
- POU5F1 (POU class 5 homeobox 1): Moreover, Wwp2 promotes Oct-4 degradation in the presence of overexpressed ubiquitin; PMID 15047715
- PTEN (phosphatase and tensin homolog): PMID 22199232
- PTPN6 (protein tyrosine phosphatase non-receptor type 6): Itch and WWP2 promoted mainly K27-mediated ubiquitination of SHP-1 but not K48- or K63-mediated ubiquitination of SHP-1.; PMID 29925997
- RUNX2 (RUNX family transcription factor 2): Co-immunoprecipitation experiments showed the interaction of WWP2 with RUNX2 in vitro and in vivo Mono-ubiquitination by WWP2 leads to RUNX2 transactivation, as evidenced by the wild type of WWP2, but not its ubiquitin ligase-dead mutant, augmenting RUNX2-reponsive reporter activity; PMID 28500134
- SLC11A2 (solute carrier family 11 member 2): This promotes DMT1 ubiquitination and degradation by WWP2; PMID 18776082
- SMAD3 (SMAD family member 3): Unexpectedly, we also find that WWP2-N, which lacks the HECT ubiquitin ligase domain, can also interact with WWP2-FL in a TGFbeta-regulated manner and activate endogenous WWP2 ubiquitin ligase activity causing degradation of unstimulated Smad2 and Smad3; PMID 21258410
- SMAD7 (SMAD family member 7): PMID 21258410
- TICAM1 (TIR domain containing adaptor molecule 1): E3 ligase WWP2 negatively regulates TLR3-mediated innate immune response by targeting TRIF for ubiquitination and degradation.; PMID 23479606
- TP73 (tumor protein p73): WWP2-WWP1 ubiquitin ligase complex coordinated by PPM1G maintains the balance between cellular p73 and DeltaNp73 levels; PMID 25071155
- WWP2 (WW domain containing E3 ubiquitin protein ligase 2): PMID 22199232
